# Dichlorphenamide (USP)
KEGG drug D00518
Also called: Diclofenamide (JAN/INN); Daranide (TN); Keveyis (TN)

Properties
Formula: C6H6Cl2N2O4S2
Exact mass: 303.9146
Mol weight: 305.16

Efficacy
Antiglaucoma, Antiepileptic, Carbonic anhydrase inhibitor

Diseases
Hyperkalemic periodic paralysis
Hypokalemic periodic paralysis

Pathways of the targets
Proximal tubule bicarbonate reclamation (hsa04964)

Class
Cardiovascular agent
DG01534  Carbonic anhydrase inhibitor
Ophthalmic agent
DG03201  Intraocular pressure lowering agent

Classification
Anatomical Therapeutic Chemical (ATC) classification > S SENSORY ORGANS > S01 OPHTHALMOLOGICALS > S01E ANTIGLAUCOMA PREPARATIONS AND MIOTICS > S01EC Carbonic anhydrase inhibitors > S01EC02 Diclofenamide
USP drug classification > Genetic, Enzyme, or Protein Disorder: Replacement, Modifiers, Treatment > Dichlorphenamide
Drug groups > Cardiovascular agent > DG01534  Carbonic anhydrase inhibitor
Drug groups > Ophthalmic agent > DG03201  Intraocular pressure lowering agent
Drug classes > Ophthalmic agent > DG03201  Intraocular pressure lowering agent
Target-based classification of drugs > Enzymes > Lyases (EC4) > Aldehyde-lyases > CA

Comment
Sulfonamide derivative
Same as: C07459
ATC code: S01EC02
Product: D00518<US>

Cross-references
CAS: 120-97-8
PubChem: 7847584
ChEBI: 101085
PDB-CCD: I7A[PDBj]
LigandBox: D00518
J-GLOBAL: J8.589H
